Target: FICD
Organism: Homo sapiens
Identifier: Q9BVA6
Protein name: Protein adenylyltransferase FICD

Regulation collected from pathway and interaction resources:
- Binding partners, no direction known: FICD [DIP, HINT, IntAct; PMID 22266942, 25435325, 31531998]; HTT [HINT, HPRD; PMID 9700202]

Intercellular roles and location: intracellular, transmembrane